MNXR143170: Inositol phosphorylceramide ceramide 1 24C phospholipase C

Reaction: Inositol phosphorylceramide ceramide 1 24C (yeast specific) + 100 H2O = 100 1D-myo-inositol 1-phosphate + 100 Ceramide 1 Sphinganinen C240
Not balanced or not checked.
Compounds:
- Inositol phosphorylceramide ceramide 1 24C (yeast specific) (MNXM11884; biggM:ipc124_SC)
- H2O (WATER; mnx:WATER), H2O, charge 0, SMILES [H]O[H]
- 1D-myo-inositol 1-phosphate (MNXM1364687; chebi:58433), C6H11O9P, charge -2, SMILES O=P([O-])([O-])O[C@@H]1[C@H](O)[C@H](O)[C@@H](O)[C@H](O)[C@H]1O
- Ceramide 1 Sphinganinen C240 (MNXM2986; biggM:cer1_24)

The same reaction in each source database:
- BiGG IPC124PLC_SC (Inositol phosphorylceramide ceramide 1 24C phospholipase C): H+ + 1D-myo-Inositol 1-phosphate + Ceramide 1  Sphinganinen C240  C42H85NO3 = H2O H2O + 0.01 Inositol phosphorylceramide  ceramide 1  24C   yeast specific C4800H9500N100O1100P100
